Epas1 (MGI:MGI:109169)
Organism: Mus musculus
Type: Gene Ontology causal activity model

Annotated activities:
- Epas1 has DNA binding; occurs in hepatocyte [direct assay: PMID 17404621]
- Epas1 has DNA binding [sequence orthology: GO_REF:0000008]
- Epas1 has DNA-binding transcription activator activity, RNA polymerase II-specific; input Higd1a; occurs in SO:0001668 [direct assay: PMID 21856340]
- Epas1 has DNA-binding transcription factor activity [direct assay: PMID 12464608]
- Epas1 has RNA polymerase II cis-regulatory region sequence-specific DNA binding; input Epo [genetic interaction: PMID 9113979]
- Epas1 has cis-regulatory region sequence-specific DNA binding; input Kdr [direct assay: PMID 12464608]
- Epas1 acts causally upstream of or within blood vessel remodeling [mutant phenotype: PMID 10880563]
- Epas1 acts causally upstream of or within multicellular organismal-level iron ion homeostasis [genetic interaction: PMID 22128145]
- Epas1 acts causally upstream of or within norepinephrine metabolic process (occurs in embryo) [mutant phenotype: PMID 9808618]
- Epas1 acts causally upstream of or within embryonic placenta development (results in development of extraembryonic component) [genetic interaction: PMID 16287860]
- Epas1 acts causally upstream of or within positive regulation of transcription by RNA polymerase II [genetic interaction: PMID 12464608]
- Epas1 acts causally upstream of or within response to oxidative stress [mutant phenotype: PMID 14608355]
- Epas1 acts causally upstream of or within regulation of transcription by RNA polymerase II (part of response to oxidative stress; input Sod2) [direct assay: PMID 14608355]
- Epas1 acts causally upstream of or within response to hypoxia (occurs in metanephros) [mutant phenotype: PMID 15626745]
- Epas1 acts causally upstream of or within cell maturation (occurs in lung epithelium; results in maturation of pulmonary alveolar epithelial cell) [mutant phenotype: PMID 12053176]
- Epas1 acts causally upstream of or within positive regulation of transcription by RNA polymerase II (input Epo) [genetic interaction, mutant phenotype: PMID 17404621, PMID 9113979]
- Epas1 acts causally upstream of or within surfactant homeostasis [mutant phenotype: PMID 12053176]
- Epas1 acts causally upstream of or within response to hypoxia [sequence orthology: PMID 11782478]
- Epas1 acts causally upstream of or within cell differentiation [genetic interaction: PMID 16287860]
- Epas1 acts causally upstream of or within erythrocyte differentiation (occurs in bone marrow; results in acquisition of features of erythrocyte) [mutant phenotype: PMID 17284606]
- Epas1 acts causally upstream of or within regulation of transcription by RNA polymerase II (part of response to oxidative stress; input Epo) [mutant phenotype: PMID 17284606]
- Epas1 acts causally upstream of or within mitochondrion organization (occurs in skeletal musculature) [mutant phenotype: PMID 14608355]
- Epas1 acts causally upstream of or within regulation of heart rate [mutant phenotype: PMID 9808618]
- Epas1 acts causally upstream of or within positive regulation of transcription by RNA polymerase II (input Vegfa) [genetic interaction: PMID 9113979]
- Epas1 acts causally upstream of or within regulation of transcription by RNA polymerase II (part of response to oxidative stress; occurs in fibroblast) [genetic interaction: PMID 12832481]
- Epas1 acts causally upstream of or within regulation of transcription by RNA polymerase II (part of response to oxidative stress; input Cat) [direct assay: PMID 14608355]
- Epas1 acts causally upstream of or within visual perception [mutant phenotype: PMID 15728559]
- Epas1 acts causally upstream of or within regulation of transcription by RNA polymerase II (part of response to oxidative stress; input Gpx1) [direct assay: PMID 14608355]
- Epas1 acts causally upstream of or within positive regulation of transcription by RNA polymerase II (input Fxn) [direct assay: PMID 17322295]
- Epas1 acts causally upstream of or within mitochondrion organization (occurs in liver) [mutant phenotype: PMID 14608355]
- Epas1 acts causally upstream of or within angiogenesis [mutant phenotype: PMID 12053176]
- Epas1 acts causally upstream of or within lung development (results in development of lung epithelium) [mutant phenotype: PMID 12053176]
- Epas1 acts causally upstream of or within regulation of transcription by RNA polymerase II (part of response to oxidative stress; input Sod1) [direct assay: PMID 14608355]
- Epas1 acts causally upstream of or within hemopoiesis (results in development of bone marrow) [mutant phenotype: PMID 12750163]
- Epas1 acts causally upstream of or within mitochondrion organization (occurs in heart) [mutant phenotype: PMID 14608355]
- Epas1 has protein binding; input Arnt [physical interaction: PMID 26245371]
- Epas1 has transcription factor binding; input Ets1 [physical interaction: PMID 12464608]
Other statements:
- Epas1 (located in cytoplasm (part of fibroblast)) [direct assay: PMID 12832481]
- Epas1 (located in nucleus (part of brain)) [direct assay: PMID 12464608]
- Epas1 (located in nucleus (part of capillary endothelium)) [direct assay: PMID 12464608]
- Epas1 (part of transcription regulator complex) [sequence orthology: GO_REF:0000008]